Slc27a1 (MGI:MGI:1347098)
Organism: Mus musculus
Type: Gene Ontology causal activity model

Annotated activities:
- Slc27a1 has fatty acid transmembrane transporter activity [direct assay: PMID 9671728]
- Slc27a1 has identical protein binding; input Slc27a1 [physical interaction: PMID 12566451]
- Slc27a1 has long-chain fatty acid-CoA ligase activity [author statement supported by traceable reference: PMID 15464426]
- Slc27a1 acts causally upstream of or within long-chain fatty acid metabolic process [author statement supported by traceable reference: PMID 15464426]
- Slc27a1 acts causally upstream of or within response to cold [mutant phenotype: PMID 17130465]
- Slc27a1 acts causally upstream of or within response to insulin [mutant phenotype: PMID 14991074]
- Slc27a1 acts causally upstream of or within adiponectin-activated signaling pathway [mutant phenotype: PMID 20667975]
- Slc27a1 acts causally upstream of or within fatty acid transport [mutant phenotype: PMID 17130465]
- Slc27a1 acts causally upstream of or within medium-chain fatty acid transport [genetic interaction: PMID 18258213]
- Slc27a1 acts causally upstream of or within long-chain fatty acid transport [mutant phenotype: PMID 16611988]
- Slc27a1 acts causally upstream of or within positive regulation of heat generation [mutant phenotype: PMID 17130465]
- Slc27a1 has protein serine/threonine kinase activator activity [mutant phenotype: PMID 19560442]
- Slc27a1 has very long-chain fatty acid-CoA ligase activity [direct assay: PMID 18258213]
Other statements:
- Slc27a1 (located in cytoplasmic vesicle) [author statement supported by traceable reference: PMID 15464426]
- Slc27a1 (located in endoplasmic reticulum) [direct assay: PMID 15496455]
- Slc27a1 (located in plasma membrane (part of brown fat)) [direct assay: PMID 17130465]
- Slc27a1 (located in plasma membrane) [direct assay: PMID 15496455]